Defective PI3K/Akt pathway in T2DM results in insulin resistance and the activation of the pro-inflammatory, pro-apoptotic inhibition of eNOS and glycogen production
The Role of Pro-Opiomelanocortin Derivatives in the Development of Type 2 Diabetes-Associated Myocardial Infarction: Possible Links with Prediabetes. Nompumelelo Anna-Cletta Gumede, et al. Biomedicines. 2024 Feb;12(2). PMC10887103, F5

The defective PI3K/Akt pathway in T2DM results in insulin resistance and the activation of the pro-inflammatory, pro-apoptotic inhibition of eNOS and glycogen production. Insulin resistance and hyperglycemia hyperactivate the glucocorticoids and catecholamines. Glucocorticoids and catecholamines further aggravate T2DM by inhibiting the PI3K/Akt pathway, as indicated by the dotted inhibitory lines, thus potentiating insulin resistance and hyperglycemia. Glucocorticoids decrease GTP cyclohydrolase 1, which is required for NO generation from eNOS; increase ET-1 adhesion molecules; and activate NF-kβ, thus resulting in hypertension, endothelial dysfunction, and inflammation. These increase the risk of MI. Catecholamines result in Ca2+ overload by increasing the phosphorylation of PLN, activating SERCA calcium release, and causing leakage of RyR2 and DHPR2 receptors. Ca2+ overload results in mitochondrial ROS, contractile dysfunction, and arrhythmias, and these are reported to cause MI. Catecholamines also stimulate the release of renin and the activation of RAAS. Hyperactivation of the RAAS causes hypertension and increases the risk of MI. The effect of insulin resistance and hyperglycemia on opioids is not apparent, but studies have reported that opioids are elevated in hyperglycemia. The green arrows indicate that opioids activate insulin’s PI3K/Akt pathway, GLUT4 receptor translocation to the membrane, and reduced blood glucose. Opioids also inhibit adenylyl cyclase and cAMP, thus inhibiting the PKA pathway and its downstream effects. Black ↓ indicates an activation or stimulation in the pathway. Red ↓ indicates a decrease. Red ↑ indicates a increase. A black solid ┴ indicates an inhibition. X indicates defects in the insulin signaling pathway in T2DM. Black dashed lines ending with ┴ show inhibition due to the HPA-axis pathway. Brown dashed lines ending with ┴ indicate inhibition due to opioid activation. Green arrows illustrate that opioids reduce blood glucose by activating the PI3K/Akt pathway

Automatic matches of the figure's words to Homo sapiens gene names (unchecked): MTOR, PLN, RYR2
